Organism: Homo sapiens
Source: UniProt family, family

Members (21):
1. CWC27, PPIA, PPIAL4A, PPIAL4C, PPIAL4D, PPIAL4E, PPIAL4F, PPIAL4G, PPIAL4H, PPIB, PPIC, PPID, PPIE, PPIF, PPIH, PPIL1, PPIL2, PPIL3, PPIL4, PPIL6, PPWD1

Category: Cyclophilin-type PPIase